Organism: Bifidobacterium adolescentis (strain ATCC 15703 / DSM 20083 / NCTC 11814 / E194a)

Sub-pathway: 4-methyl-5-(2-phosphoethyl)-thiazole from 5-(2-hydroxyethyl)-4-methylthiazole
Step 1 of 1: Hydroxyethylthiazole kinase, gene thiM (BAD_1144), UniProt A1A2J2, EC 2.7.1.50
  5-(2-hydroxyethyl)-4-methylthiazole + ATP = 4-methyl-5-(2-phosphooxyethyl)-thiazole + ADP + H(+) [RHEA:24212]
  Cofactors: Mg(2+)
  Function: Catalyzes the phosphorylation of the hydroxyl group of 4-methyl-5-beta-hydroxyethylthiazole (THZ).
  Evidence for the pathway: by sequence model

Pathway: thiamine diphosphate biosynthesis (cofactor biosynthesis) in Bifidobacterium adolescentis (strain ATCC 15703 / DSM 20083 / NCTC 11814 / E194a).
